Organism: Homo sapiens

Regulation collected from pathway and interaction resources:
- E2F4 (Transcription factor E2F4) regulates transcription of [this gene product] [HTRIdb; PMID 17531812]
- Binding partners, no direction known: TCF12 [HINT, HuRI; PMID 33961781]; TCF3 [HINT, HPRD, HuRI; PMID 33961781, 11784080]; TCF4 [HINT, HuRI; PMID 33961781]

Intercellular roles and location: intracellular

Target: ASCL3
Identifier: Q9NQ33
Protein name: Achaete-scute homolog 3